MNXR131582: 2,6-dioxo-6-phenylhexa-3-enoate hydrolase

Reaction: 2-Hydroxy-3-chloro-6-oxo-6-phenylhexa-2,4-dienoate (MNXM165922) + H2O (WATER) = H(+) (MNXM1) + benzoate (MNXM217) + 2-Hydroxy-3-chloropenta-2,4-dienoate (MNXM740379)
Mass and charge balanced.
EC numbers: 3.7.1.8 (2,6-dioxo-6-phenylhexa-3-enoate hydrolase)

The same reaction in each source database:
- SABIO-RK 12904: H2O + 2-Hydroxy-3-chloro-6-oxo-6-phenylhexa-2,4-dienoate = Benzoate + 2-Hydroxy-3-chloropenta-2,4-dienoate
